MNXR196819: reaction in the MetaNetX namespace

Reaction: 2 a reduced ferredoxin [iron-sulfur] cluster (MNXM169) + 2 H(+) (MNXM1) + O2 (MNXM735438) + salvigenin (MNXM81447) = 2 an oxidized ferredoxin [iron-sulfur] cluster (MNXM178) + 8-hydroxysalvigenin (MNXM73027) + H2O (WATER)
Mass and charge balanced.
EC numbers: 1.14.15

The same reaction in each source database:
- MetaCyc RXN-14657: salvigenin + dioxygen + 2 a reduced ferredoxin [iron-sulfur] cluster + 2 H+ => 8-hydroxy-salvigenin + H2O + 2 an oxidized ferredoxin [iron-sulfur] cluster
